Reaction: 5-Formyltetrahydrofolate + holo-SHMT-Glycine <-> Enzyme-Glycine-5-Formyltetrahydrofolate complex (SABIO-RK)

Escherichia coli: glycine hydroxymethyltransferase (EC 2.1.2.1), glyA (P0A825). Source: Serine hydroxymethyltransferase from Escherichia coli: purification and properties (PMID 3891721).
  holo-SHMT-Glycine + 5-Formyltetrahydrofolate => Enzyme-Glycine-5-Formyltetrahydrofolate complex; Kd(5-Formyltetrahydrofolate) 9e-06 M